Organism: Afipia carboxidovorans (strain ATCC 49405 / DSM 1227 / KCTC 32145 / OM5) (Oligotropha carboxidovorans)

Sub-pathway: L-glutamate 5-semialdehyde from L-glutamate
Step 1 of 2: Glutamate 5-kinase, gene proB (OCAR_4606), UniProt B6JD20, EC 2.7.2.11
  L-glutamate + ATP = L-glutamyl 5-phosphate + ADP [RHEA:14877]
  Location: Cytoplasm
  Evidence for the pathway: by sequence model
Step 2 of 2: Gamma-glutamyl phosphate reductase, gene proA (OCAR_4605), UniProt B6JD19, EC 1.2.1.41
  L-glutamate 5-semialdehyde + phosphate + NADP(+) = L-glutamyl 5-phosphate + NADPH + H(+) [RHEA:19541]
  Location: Cytoplasm
  Function: Catalyzes the NADPH-dependent reduction of L-glutamate 5-phosphate into L-glutamate 5-semialdehyde and phosphate. The product spontaneously undergoes cyclization to form 1-pyrroline-5-carboxylate.
  Evidence for the pathway: by sequence model

Pathway: L-proline biosynthesis (amino-acid biosynthesis) in Afipia carboxidovorans (strain ATCC 49405 / DSM 1227 / KCTC 32145 / OM5) (Oligotropha carboxidovorans).
